Compound: O-Acetyl-L-homoserine
KEGG compound C01077
Also called: O-Acetylhomoserine

## Properties
- Formula: C6H11NO4
- Exact mass: 161.0688
- Mol weight: 161.16

## Reactions
- O-Acetyl-L-homoserine + Methanethiol <=> L-Methionine + Acetate (R00651, EC 2.5.1.49)
- O-Acetyl-L-homoserine + Hydrogen sulfide <=> L-Homocysteine + Acetate (R01287, EC 2.5.1.49)
- Acetyl-CoA + L-Homoserine <=> CoA + O-Acetyl-L-homoserine (R01776, EC 2.3.1.31)
- O-Acetyl-L-homoserine + Thiosulfate + Thioredoxin + H+ <=> L-Homocysteine + Sulfite + Thioredoxin disulfide + Acetate (R02026)
- O-Acetyl-L-homoserine + L-Cysteine <=> L-Cystathionine + Acetate (R03217, EC 2.5.1.48)
- O-Acetyl-L-homoserine + L-Selenocysteine <=> L-Selenocystathionine + Acetate (R04945, EC 2.5.1.48)

## Pathways
- Cysteine and methionine metabolism (map00270)
- Metabolic pathways (map01100)

## Cross-references
- CAS: 7540-67-2
- PubChem: 4315
- KNApSAcK: C00019570
- NIKKAJI: J37.499G
